Pathway figure: Schematic presentation of the ADC pathway and polyamine biosynthesis
Paper: Functional Analysis and Regulation of the Divergent spuABCDEFGH-spuI Operons for Polyamine Uptake and Utilization in Pseudomonas aeruginosa PAO1. Chung-Dar Lu, et al. J Bacteriol. 2002 Jul;184(14):3765-3773. PMC135167, F1

Caption: Schematic presentation of the ADC pathway and polyamine biosynthesis. Solid and broken arrows represent biosynthetic and catabolic pathways, respectively. SAM, S-adenosyl methionine; dSAM, decarboxylated SAM. The speABCDE genes, which encode biosynthetic ADC, agmatine ureidohydrolase, ornithine decarboxylase, SAM decarboxylase, and spermidine synthase, respectively (), have been characterized in E. coli. The aguAB genes encode agmatine deiminase and N-carbamoylputrescine aminotransferase as characterized recently (). The spuC gene as reported in this study encodes putrescine-pyruvate aminotransferase. The kauB and adcA genes represent the bifunctional 4-aminobutyraldehyde/guanidiobutyraldehyde dehydrogenase () and the arginine-inducible ADC ().
